OR5P3: pathway-derived functional interactions
Reactome functional interaction network. Organism: Homo sapiens.

- OR5P3 is functionally linked, without direction, to [same complex, shared input] GNAL, GNB1, GNG13.